C1y-C8y:*-*:C8y+C8y+O1a-C8y+C8y+O1a; C1y-C8y:*-*:C8y+C8y+O1a-C8y+C8y+O1a
KEGG reaction class RC02093 (atom-type changes at the reaction centre, the different atoms and the matched atoms)

## Substrate-product pairs
- Anthracene-9,10-dihydrodiol / 9,10-Dihydroxyanthracene

## Reactions
- Anthracene-9,10-dihydrodiol <=> 9,10-Dihydroxyanthracene + 2 H+ (R07688)

## Pathways
- Polycyclic aromatic hydrocarbon degradation (rn00624)
- Microbial metabolism in diverse environments (rn01120)
